3-dehydrolevoglucosan (cpd38598) in ModelSEED biochemistry

formula C6H8O5, charge 0; SMILES O=C1[C@@H](O)[C@@H]2OC[C@@H](O2)[C@H]1O; InChIKey METXFULYFGSWDE-MNEPWGMJSA-N

Synonyms: 1,6-anhydro-beta-D-ribo-hexopyranose-3-ulose; 3-keto levoglucosan (incorrect)

MetaCyc CPD-22570; ChEBI 144894

Formed in:
- NAD + 1,6-Anhydro-beta-D-glucose <=> NADH + H+ + 3-dehydrolevoglucosan (rxn55249)
- 3-dehydro-alpha-D-glucose => H2O + 3-dehydrolevoglucosan (rxn60346)